Padi3: innate immunity interactions
Curated in InnateDB. Organism: Mus musculus.

Padi3 deiminates FLG (enzymatic eaction; FLG as enzyme, Padi3 as enzyme). enzymatic study, PMID 19286660
Padi3 deiminates FLG (enzymatic reaction; FLG as enzyme target, Padi3 as enzyme). enzymatic study, PMID 19286660